Pathway figure: Neuroprotection of histone deacetylase inhibitors (HDI) Scriptaid against traumatic brain injury (TBI)
Paper: Scriptaid, a Novel Histone Deacetylase Inhibitor, Protects Against Traumatic Brain Injury via Modulation of PTEN and AKT Pathway. Guohua Wang, et al. Neurotherapeutics. 2013 Jan;10(1):124-142. PMC3557358, Fig. 8

Caption: Proposed mechanism of neuroprotection of histone deacetylase inhibitors (HDI) Scriptaid against traumatic brain injury (TBI). (A) Mechanistic relationships between phosphorylated phosphatase and tensin homolog deleted on chromosome 10 (p-PTEN), PTEN, and phospho-AKT (p-AKT), as well as the impact of Scriptaid on these pathways. A decrease in p-PTEN results in the concomitant increase in active PTEN, which converts PIP3 to PIP2, preventing the phosphorylation of PDK1 and the activation of AKT. Scriptaid treatment increases p-PTEN, leading to a concomitant decrease in active PTEN. This loss of PTEN function by phosphorylation results in the downstream activation of the AKT pathway. As a consequence of enhanced phospho-AKT (p-AKT) signaling, cell survival is promoted and neurite integrity is preserved. (B) The loss of histone acetyltransferase (HAT) function or increased HDAC activity leads to a decrease in histone/transcription factor acetylation and transcriptional repression. This may partly underlie neurological damage associated with TBI. HDAC inhibition by Scriptaid may be protective by shifting the HAT-HDAC balance in favor of HAT activity, so that the histones remain acetylated and gene expression is activated. We also propose that the accumulation of acetylated histones in nucleosomes leads to expression of specific genes, which, in turn, are responsible for the protection elicited by Scriptaid
